Notch-dependent signaling events and signaling crosstalk during the differentiation of MSCs towards osteocytes
Relevance of Notch Signaling for Bone Metabolism and Regeneration. Tobias M. Ballhause, et al. Int J Mol Sci. 2021 Feb;22(3):1325. PMC7865281, F4

Notch-dependent signaling events and signaling crosstalk during the differentiation of MSCs towards osteocytes. Pluripotent MSCs differentiate towards osteoblast progenitors under the influence of PTH, BMP-2 and Wnt-Signaling. The Notch-regulated gene Hey1 inhibits differentiation towards osteoblast progenitors. Notch signaling is enhanced by stimulation of the Hif-1α pathway. Notch activation functions inhibitory on Runx2 and thus on further differentiation of osteoblast progenitors towards osteoblast. The osteoblast entombs itself by synthesizing minerals osteoid. The deposition of minerals and collagens is regulated by Notch []. Once the osteoid is mineralized, the osteoblasts are terminally differentiated and become osteocytes. Notch has an indirect influence on osteoclasts via modulation of the RANKL/OPG axis. Notch inhibits OPG, which is an inhibitor of Rank, resulting in an indirect activation of osteoclasts by Notch signaling. Arrows indicate an activation/ induction, and lines with a horizontal bar indicate inactivation/repression.

Automatic matches of the figure's words to Homo sapiens gene names (unchecked): RUNX2, HEY1, MSC
